Pathway figure: Enzymatic and non-enzymatic pathways involved in reactive oxygen and nitrogen species metabolism
Paper: Antioxidant and oxidative enzymes, genetic variants, and cofactors as prognostic biomarkers of COVID-19 severity and mortality: a systematic review. Shukur Wasman Smail, et al. Front Mol Biosci. 2025;12(NA). PMC12590006, F4
Possible Homo sapiens genes, matched automatically to the figure's text: PON1, MPO, CAT, GSR, XDH

Caption: Enzymatic and non-enzymatic pathways involved in reactive oxygen and nitrogen species metabolism. The figure illustrates the interplay between different antioxidant enzymes (such as SOD, CAT, GPX, GST, PRDX, and HO-1) and non-enzymatic antioxidants (bilirubin, uric acid) in neutralizing reactive oxygen species (ROS) and reactive nitrogen species (RNS). It highlights the conversion of superoxide (O2•-) to hydrogen peroxide (H2O2), the role of catalase and glutathione-related enzymes in detoxification, and the involvement of xanthine oxidase (XO), nitric oxide synthase (NOS), and heme oxygenase pathways in redox balance. Transition metals (Fe, Cu) catalyze the Fenton reaction producing hydroxyl radicals (•OH), while lipid peroxidation and peroxynitrite (ONOO−) formation contribute to oxidative damage. Abbreviations: SOD, superoxide dismutase; CAT, catalase; MPO, myeloperoxidase; XO, xanthine oxidase; XDH, xanthine dehydrogenase; NOS, nitric oxide synthase; NOX, NADPH oxidase; NQO1, NAD(P)H quinone dehydrogenase 1; GPX, glutathione peroxidase; GST, glutathione S-transferase; GSR, glutathione reductase; PRDX, peroxiredoxin; rePRDX, reduced peroxiredoxin; oxPRDX, oxidized peroxiredoxin; TrxR, thioredoxin reductase; HO-1, heme oxygenase-1; BVR, biliverdin reductase; PON1, paraoxonase 1; LDL, low-density lipoprotein; oxLDL, oxidized low-density lipoprotein; NADPH, nicotinamide adenine dinucleotide phosphate (reduced form); NADP+, nicotinamide adenine dinucleotide phosphate (oxidized form); NAD+, nicotinamide adenine dinucleotide; O2•-, superoxide anion; H2O2, hydrogen peroxide; •OH, hydroxyl radical; ONOO−, peroxynitrite. The image was created using the BioRender program, available at https://www.biorender.com
